Caption: . Plausible Biosynthetic Pathway of Spithioneines A and B (1 and 2).
Paper: Spithioneines A and B, Two New Bohemamine Derivatives Possessing Ergothioneine Moiety from a Marine-Derived Streptomyces spinoverrucosus. Peng Fu, et al. Org Lett. 2015 Jun 19;17(12):3046-3049. PMC4892649, SF2
Pathway figure: Spithioneines A and B, Two New Bohemamine Derivatives Possessing Ergothioneine Moiety from a Marine-Derived Streptomyces spinoverrucosus
